Target: TMEM258
Organism: Homo sapiens
Identifier: P61165
Protein name: Dolichyl-diphosphooligosaccharide--protein glycosyltransferase subunit TMEM258

Regulation collected from pathway and interaction resources:
- E2F4 (Transcription factor E2F4) regulates transcription of TMEM258 [ENCODE-proximal, HTRIdb; PMID 17531812]

Intercellular roles and location: intracellular, transmembrane